MNXR119112: phospholipase A2

Reaction: hexadecanoate (MNXM108) + 1-hexadecanoyl-sn-glycero-3-phosphocholine (MNXM1107742) + H(+) (MNXM1) = 1,2-dihexadecanoyl-sn-glycero-3-phosphocholine (MNXM32122) + H2O (WATER)
Mass and charge balanced.
Compounds:
- hexadecanoate (MNXM108; chebi:7896), C16H31O2, charge -1, SMILES CCCCCCCCCCCCCCCC(=O)[O-]
- 1-hexadecanoyl-sn-glycero-3-phosphocholine (MNXM1107742; chebi:72998), C24H50NO7P, charge 0, SMILES CCCCCCCCCCCCCCCC(=O)OC[C@@H](O)COP(=O)([O-])OCC[N+](C)(C)C
- H(+) (MNXM1; mnx:PROTON), H, charge 1, SMILES [H+]
- 1,2-dihexadecanoyl-sn-glycero-3-phosphocholine (MNXM32122; chebi:72999), C40H80NO8P, charge 0, SMILES CCCCCCCCCCCCCCCC(=O)OC[C@H](COP(=O)([O-])OCC[N+](C)(C)C)OC(=O)CCCCCCCCCCCCCCC
- H2O (WATER; mnx:WATER), H2O, charge 0, SMILES [H]O[H]
EC numbers: 3.1.1.4 (phospholipase A2)

The same reaction in each source database:
- MetaCyc RXN-15065 (phospholipase A2): 1,2-dipalmitoyl-sn-glycero-3-phosphocholine + H2O => 1-palmitoyl-sn-glycero-3-phosphocholine + palmitate + H+
- Rhea 41223: 1,2-dihexadecanoyl-sn-glycero-3-phosphocholine + H2O = 1-hexadecanoyl-sn-glycero-3-phosphocholine + hexadecanoate + H(+)
- ModelSEED rxn48083 (phospholipase A2): H2O + 1,2-dihexadecanoyl-sn-glycero-3-phosphocholine = H+ + Palmitate + 1-Palmitoylglycerophosphocholine
